Pathway: L-phenylalanine degradation
Organism: Chromobacterium violaceum (strain ATCC 12472 / DSM 30191 / JCM 1249 / CCUG 213 / NBRC 12614 / NCIMB 9131 / NCTC 9757 / MK)

Class: Amino-acid degradation

Sub-pathway: acetoacetate and fumarate from L-phenylalanine
Step 1 of 6: Phenylalanine-4-hydroxylase, gene phhA (CV_3180), UniProt P30967, EC 1.14.16.1
  (6R)-L-erythro-5,6,7,8-tetrahydrobiopterin + L-phenylalanine + O2 = (4aS,6R)-4a-hydroxy-L-erythro-5,6,7,8-tetrahydrobiopterin + L-tyrosine [RHEA:20273]
  Cofactors: Fe(2+)
